A pathway in Rattus norvegicus.

Steps of the pathway:
- B cell -- Il5ra
- B cell -- Il4ra
- B cell -- IgM
- B cell -- Cd40lg
- B cell -- (Cd86, Cd80)
- Cd40lg -- Cd40
- Cd40 -- TH cell
- TH cell -- (Lck, Zap70)
- TH cell leads to (Ifng, Il2, Il4, Il5)
- TH cell -- (Il2rb, Il2rg, Il2ra)
- (Cd86, Cd80) -- Cd28
- Cd28 -- TH cell
- Fibroblast leads to Col3a1

Gene products (29): Cd86, Tnfrsf1b, Lamb2, Ifng, Vtn, Il2, Il4r, Il2rb, Lck, Lamb1, Il2rg, Il4, Col3a1, Cd40, Col1a1, Lamc2, Col1a2, Cd28, Cd40lg, Tnfrsf1a, Fn1, Cd80, Il2ra, Lamc1, Zap70, Lama5, Thbs1, Il5, Il5ra

This is the pathway: Inflammatory response pathway
Organism: Rattus norvegicus. WikiPathways WP40.
This pathway was inferred from Homo sapiens pathway WP453(r21632)] with a 81% conversion rate.
Classified as: inflammatory response pathway

Diagram labels: Early response; Inflammation; Fibrotic response; Epithelium; Blood or lymph
Notes on components:
- IgM: MOUSE: K02138